Organism: Mus musculus

Receptors in cell-cell communication lists:
1. Kir3dl2: listed by Baccin 2020; membrane ligand; curators' verdict: not expressed

Ligand: Gm8909